MNXR164580: reaction in the MetaNetX namespace

Reaction: 3-hydroxypropanal = acrolein + H2O
Mass and charge balanced.
Compounds:
- 3-hydroxypropanal (MNXM1526; chebi:17871), C3H6O2, charge 0, SMILES O=CCCO
- acrolein (MNXM2345; chebi:15368), C3H4O, charge 0, SMILES C=CC=O
- H2O (WATER; mnx:WATER), H2O, charge 0, SMILES [H]O[H]

The same reaction in each source database:
- MetaCyc RXN-20078: 3-hydroxypropanal => acrolein + H2O
